PABPC1: innate immunity interactions
Curated in InnateDB. Organism: Homo sapiens.

B2M interacts with PABPC1 (physical association; B2M rna). anti tag coimmunoprecipitation, epithelial cell, kidney cell line, PMID 17267406
CDX2 interacts with PABPC1 (physical association; CDX2 rna). anti tag coimmunoprecipitation, epithelial cell, kidney cell line, PMID 17267406
CSF2 interacts with PABPC1 (physical association; CSF2 rna). affinity chromatography technology, epithelial cell, cervical cancer cell line, PMID 12565831
Complex of 3 interactors (physical association). anti bait coimmunoprecipitation, epithelial cell, cervical cancer cell line, PMID 19417104
Complex of 3 interactors (physical association). anti tag coimmunoprecipitation, epithelial cell, kidney cell line, PMID 17267406
GAPDH interacts with PABPC1 (physical association; GAPDH rna). anti tag coimmunoprecipitation, epithelial cell, kidney cell line, PMID 17267406
PABPC1 interacts with C19orf66 (physical association). anti tag coimmunoprecipitation, hepatocyte, carcinoma cell, PMID 26735137
Phosphorylation of PABPC1 by MAPKAPK2 (phosphorylation reaction; MAPKAPK2 as enzyme, PABPC1 as enzyme target). protein kinase assay, epithelial cell, cervical cancer cell line, PMID 12565831
SMAD3 interacts with PABPC1 (physical association). tandem affinity purification, keratinocyte, keratinocyte cell line, PMID 18729074; affinity chromatography technology, PMID 18729074
STAU1 interacts with PABPC1 (physical association). tandem affinity purification, epithelial cell, embryonic kidney cell line, PMID 16049941; affinity chromatography technology, PMID 15303970; tandem affinity purification, epithelial cell, embryonic kidney cell line, PMID 15121898; affinity chromatography technology, PMID 23125841
Ubiquitination reaction involving PABPC1 and UBB (ubiquitination reaction). ubiquitinase assay, T cell, T-lymphocyte cell line, PMID 24816145